BAES-MONOMER (cpd28700) in ModelSEED biochemistry

Formed in:
- BAER-MONOMER + PHOSPHO-BAES <=> BAES-MONOMER + PHOSPHO-BAER (rxn27729)
Consumed in:
- ATP + BAES-MONOMER <=> ADP + PHOSPHO-BAES (rxn27730)